KRTAP10-7: innate immunity interactions
Curated in InnateDB. Organism: Homo sapiens.

AES interacts with KRTAP10-7 (physical association). two hybrid, PMID 25416956
ALDH3B1 interacts with KRTAP10-7 (physical association). two hybrid, PMID 25416956
AQP1 interacts with KRTAP10-7 (physical association). two hybrid, PMID 25416956
BMP7 interacts with KRTAP10-7 (physical association). two hybrid, PMID 25416956
BYSL interacts with KRTAP10-7 (physical association). two hybrid, PMID 25416956